L-pentahomomethionine + reduced [NADPH--hemoprotein reductase] + O2 = N-hydroxy-L-pentahomomethionine + oxidized [NADPH--hemoprotein reductase] + H2O + 2 H(+)
Rhea reaction RHEA:25735

Left side:
- L-pentahomomethionine [L-pentahomomethionine zwitterion]: CHEBI:134635; formula C10H21NO2S, charge 0; SMILES CSCCCCCCC[C@H]([NH3+])C(=O)[O-]
- reduced [NADPH--hemoprotein reductase]: GENERIC:11964; reactive part FMNH2 (CHEBI:57618)
- O2 [dioxygen]: CHEBI:15379; formula O2, charge 0; SMILES O=O
Right side:
- N-hydroxy-L-pentahomomethionine [N-hydroxy-L-pentahomomethioninate]: CHEBI:134670; formula C10H20NO3S, charge -1; SMILES CSCCCCCCC[C@H](NO)C(=O)[O-]
- oxidized [NADPH--hemoprotein reductase]: GENERIC:11965; reactive part FMN (CHEBI:58210)
- H2O [water]: CHEBI:15377; formula H2O, charge 0; SMILES O
- 2 x H(+) [hydron]: CHEBI:15378; formula H, charge 1; SMILES [H+]
Reaction SMILES (left to right): CSCCCCCCC[C@H]([NH3+])C(=O)[O-].CC1=C(C)C=C2C(=C1)NC1=C(NC(=O)NC1=O)N2C[C@H](O)[C@H](O)[C@H](O)COP(=O)([O-])[O-].O=O>>CSCCCCCCC[C@H](NO)C(=O)[O-].CC1=C(C)C=C2C(=C1)/N=C1/C(=O)[N-]C(=O)N=C1N2C[C@H](O)[C@H](O)[C@H](O)COP(=O)([O-])[O-].[H]O[H].[H+].[H+]
Status: approved, chemically balanced.
Cross-references: MetaCyc RXN-13003
Comment: RHEA:25735 part of RHEA:33291
Specific form of: an L-polyhomomethionine + reduced [NADPH--hemoprotein reductase] + O2 = an L-N-hydroxypolyhomomethionine + oxidized [NADPH--hemoprotein reductase] + H2O + 2 H(+) (RHEA:24320)

Literature: PMID:12609033, PMID:11133994
